# ITPKA, inositol-trisphosphate 3-kinase A (Homo sapiens)

Lipid-related gene in the LIPID MAPS Proteome Database (LMP002921). Gene ID 3706. UniProt P23677.

Synonyms: IP3-3KA; IP3KA
Alternate names: inositol-trisphosphate 3-kinase A; IP3K A; IP3 3-kinase A; insP 3-kinase A; inositol 1,4,5-trisphosphate 3-kinase A
Map Location: 15q15.1
EC Number: 2.7.1.127
Summary: Regulates inositol phosphate metabolism by phosphorylation of second messenger inositol 1,4,5-trisphosphate to Ins(1,3,4,5)P4. The activity of the inositol 1,4,5-trisphosphate 3-kinase is responsible for regulating the levels of a large number of inositol polyphosphates that are important in cellular signaling. Both calcium/calmodulin and protein phosphorylation mechanisms control its activity. It is also a substrate for the cyclic AMP-dependent protein kinase, calcium/calmodulin- dependent protein kinase II, and protein kinase C in vitro.[provided by RefSeq, Apr 2011]
Catalytic Activity: ATP + 1D-myo-inositol 1,4,5-trisphosphate = ADP + 1D-myo-inositol 1,3,4,5-tetrakisphosphate.
Enzyme Regulation: IP3K is activated by calmodulin.
Similarity: Belongs to the inositol phosphokinase (IPK) family.
KEGG pathways: Calcium signaling pathway
BioCyc pathways: 1D-myo-inositol hexakisphosphate biosynthesis II (mammalian); D-myo-inositol (1,3,4)-trisphosphate biosynthesis
Reactome pathways: Synthesis of IP3 and IP4 in the cytosol
GO function: ATP binding (IEA); calmodulin-dependent protein kinase activity (IEA); inositol-1,4,5-trisphosphate 3-kinase activity (TAS)
GO process: actin cytoskeleton organization (IEA); dendritic spine maintenance (IEA); inositol metabolic process (IEA); inositol phosphate metabolic process (TAS); positive regulation of dendritic spine morphogenesis (IEA); regulation of synaptic plasticity (IEA); signal transduction (TAS); small molecule metabolic process (TAS)
GO component: cytosol (TAS); dendritic spine (IEA)
Domains: Inositol polyphosphate kinase